MNXR152847: acetyl-CoA:[acyl-carrier-protein] S-acetyltransferase

Reaction: acetyl-CoA + Acyl-carrier protein = CoA + Acetyl-[acyl-carrier protein]
Not balanced or not checked.
Compounds:
- acetyl-CoA (MNXM1104266; chebi:57288), C23H34N7O17P3S, charge -4, SMILES CC(=O)SCCNC(=O)CCNC(=O)[C@H](O)C(C)(C)COP(=O)([O-])OP(=O)([O-])OC[C@H]1O[C@@H](N2C=NC3=C2N=CN=C3N)[C@H](O)[C@@H]1OP(=O)([O-])[O-]
- Acyl-carrier protein (MNXM740694; keggC:C00229), H4S*, charge 0, SMILES [H]S[*]([H])([H])[H]
- CoA (MNXM727276; chebi:57287), C21H32N7O16P3S, charge -4, SMILES CC(C)(COP(=O)([O-])OP(=O)([O-])OC[C@H]1O[C@@H](N2C=NC3=C2N=CN=C3N)[C@H](O)[C@@H]1OP(=O)([O-])[O-])[C@@H](O)C(=O)NCCC(=O)NCCS
- Acetyl-[acyl-carrier protein] (MNXM727673; keggC:C03939), C2H3OS*, charge 0, SMILES [*]SC(C)=O
EC numbers: 2.3.1.-; 2.3.1.38 ([acyl-carrier-protein] S-acetyltransferase); 2.3.1.85 (fatty-acid synthase system); 2.3.1.86 (fatty-acyl-CoA synthase system)

The same reaction in each source database:
- KEGG R01624 (acetyl-CoA:[acyl-carrier-protein] S-acetyltransferase): Acetyl-CoA + Acyl-carrier protein <=> CoA + Acetyl-[acyl-carrier protein]
